Reaction: UDP-D-glucose + Naringenin <-> UDP + Naringenin 7-O-beta-D-glucoside (SABIO-RK)
Pathways: Flavonoid biosynthesis
KEGG Reaction: R02897